Regulon: CTRG_02294 regulon
Species: Candida tropicalis MYA 3404
Database: YEASTRACT+
Systematic name: CTRG_02294
Product: transcription factor TEC1
Targets: 2 genes: 0 with DNA binding evidence, 2 with expression evidence, 0 with both
Sign: positive means that the factor raises the gene's expression

RT-PCR - wt vs TF mutant (indirect evidence; PMID 26466925). Strain MYA-3404. Condition: Lee's medium + glucose, 25ºC. Genes negatively regulated (2):
CTRG_05054, CTRG_04979

RT-PCR - wt vs TF mutant (indirect evidence; PMID 26466925). Strain MYA-3404. Condition: Lee's medium + glucose, 25.C. Genes negatively regulated (2):
CTRG_05054, CTRG_04979
